MNXR168140: reaction in the MetaNetX namespace

Reaction: tetradecanoyl-CoA + 1-(9Z-octadecenoyl)-sn-glycero-3-phosphoethanolamine = 1-(9Z)-octadecenoyl-2-tetradecanoyl-sn-glycero-3-phosphoethanolamine + CoA
Mass and charge balanced.
Compounds:
- tetradecanoyl-CoA (MNXM1104283; chebi:57385), C35H58N7O17P3S, charge -4, SMILES CCCCCCCCCCCCCC(=O)SCCNC(=O)CCNC(=O)[C@H](O)C(C)(C)COP(=O)([O-])OP(=O)([O-])OC[C@H]1O[C@@H](N2C=NC3=C2N=CN=C3N)[C@H](O)[C@@H]1OP(=O)([O-])[O-]
- 1-(9Z-octadecenoyl)-sn-glycero-3-phosphoethanolamine (MNXM32955; chebi:74971), C23H46NO7P, charge 0, SMILES CCCCCCCC/C=C\CCCCCCCC(=O)OC[C@@H](O)COP(=O)([O-])OCC[NH3+]
- 1-(9Z)-octadecenoyl-2-tetradecanoyl-sn-glycero-3-phosphoethanolamine (MNXM71679; chebi:78814), C37H72NO8P, charge 0, SMILES CCCCCCCC/C=C\CCCCCCCC(=O)OC[C@H](COP(=O)([O-])OCC[NH3+])OC(=O)CCCCCCCCCCCCC
- CoA (MNXM727276; chebi:57287), C21H32N7O16P3S, charge -4, SMILES CC(C)(COP(=O)([O-])OP(=O)([O-])OC[C@H]1O[C@@H](N2C=NC3=C2N=CN=C3N)[C@H](O)[C@@H]1OP(=O)([O-])[O-])[C@@H](O)C(=O)NCCC(=O)NCCS

The same reaction in each source database:
- Rhea 42240: 1-(9Z-octadecenoyl)-sn-glycero-3-phosphoethanolamine + tetradecanoyl-CoA = 1-(9Z)-octadecenoyl-2-tetradecanoyl-sn-glycero-3-phosphoethanolamine + CoA
